myo-inositol-phosphate phosphohydrolase
KEGG reaction R07343

Equation:
myo-Inositol phosphate + H2O <=> myo-Inositol + Orthophosphate

Compounds:
H2O (C00001, H2O)
Orthophosphate (C00009, H3PO4)
myo-Inositol (C00137, C6H12O6)
myo-Inositol phosphate (C15585)

Enzymes:
inositol-phosphate phosphatase (EC 3.1.3.25)

Cross-references:
RHEA: 24059
